# PIEZO1
Organism: Homo sapiens
Identifier: Q92508
Protein name: Piezo-type mechanosensitive ion channel component 1

Regulation collected from pathway and interaction resources:
hsa-miR-10b-5p targets the mRNA of PIEZO1 [miRTarBase; PMID 22322955]

Intercellular roles and location: cell surface, extracellular, intracellular, plasma membrane, plasma membrane transmembrane, receptor, transmembrane